D-alanine--D-alanine ligase A (ddlA, PA4201); also called D-Ala-D-Ala ligase A, D-alanylalanine synthetase A

Organism: Pseudomonas aeruginosa PAO1
Location: Cytoplasm
General function: Involved in ATP binding
Specific function: Cell wall formation

Metabolites
Adenosine triphosphate; ADP; D-Alanine; D-Alanyl-D-alanine; Hydrogen ion; Inorganic phosphate; Phosphate

Gene Ontology
Component: cell part; cell wall; cytoplasm; external encapsulating structure; intracellular part
Function: acid-amino acid ligase activity; adenyl nucleotide binding; adenyl ribonucleotide binding; ATP binding; binding; catalytic activity; D-alanine-D-alanine ligase activity; ligase activity; ligase activity, forming carbon-nitrogen bonds; nucleoside binding; purine nucleoside binding
Process: aminoglycan metabolic process; carbohydrate metabolic process; glycosaminoglycan metabolic process; metabolic process; peptidoglycan biosynthetic process; peptidoglycan metabolic process; polysaccharide metabolic process; primary metabolic process